Colchicine
Capra hircus, Comparative Toxicogenomics Database, MeSH D003078

Effects on cell and tissue processes:
- Colchicine results in increased microtubule depolymerization, in Brain (PMID 12390030)
- Colchicine results in decreased microtubule polymerization, in Brain (PMID 12390030)
